Gold Nanoparticles: Multifaceted Roles in the Management of Autoimmune Disorders
Gold Nanoparticles: Multifaceted Roles in the Management of Autoimmune Disorders. Khadijeh Koushki, et al. Biomolecules. 2021 Sep;11(9):1289. PMC8470500, F2

The role of immune cells and inflammatory cytokines in (A) rheumatoid arthritis, (B) diabetes, and (C) multiple sclerosis. A. Activated CD4 T-cells play an important role in RA pathogenesis and osteoclastogenesis by producing IL-17 cytokine, which subsequently induces RANKL on synovial fibroblasts and activates local inflammation, upregulating secretion of inflammatory cytokines such as TNF-α, IL-6, and IL-1 by synoviocytes, neutrophils, and macrophages. These inflammatory cytokines activate osteoclastogenesis by inducing RANKL on synovial fibroblasts or directly acting on osteoclast precursor cells. The increased cytokine production, especially TNF- and IL-1, stimulates synoviocytes, stress oxidation, and osteoclastogenesis. Moreover, Th17 cells also express RANKL on their cellular membrane, which partly contributes to the enhanced osteoclastogenesis. B. Various inflammatory cells involved in islet inflammation include macrophages as critical mediators via secreting TNF-a, IL-1b, and ROS. Autoreactive CD4 effector T-cells induce the inflammatory processes by release TNF-α, IL-1β, and IFN-γ cytokines, leading to the recruitment of CD8+T cells and macrophages. Moreover, NK, DCs, and NKT cells may have a partial role in the whole process via inducing pro-inflammatory cytokines. C. Activated macrophages by pathogens resulted in the activation of the NF-κB signaling pathway, subsequently inducing pro-inflammatory cytokines and free radical production. Moreover, the numbers of Th1 and Th17 cells and their cytokines such as IL-17, IL-1, IL-6, TNF-α, and IFN-γ are increased. Finally, the produced inflammatory and RNS/ROS mediators resulted in destroying the structure of the myelin sheath and neurons.

Possible Homo sapiens genes, matched automatically to the figure's text: NLRP3, MIP, TLR4, CRP
Possible Mus musculus genes, matched automatically to the figure's text: Nlrp3, Mip, Tlr4, Crp
